Epigenetically modulated miR-1224 suppresses the proliferation of HCC through CREB-mediated activation of YAP signaling pathway
Epigenetically modulated miR-1224 suppresses the proliferation of HCC through CREB-mediated activation of YAP signaling pathway. Shikun Yang, et al. Mol Ther Nucleic Acids. 2021 Mar 5;23:944-958. PMC7868928, GA1

Figure.

Candidate Homo sapiens genes, from OCR of the figure and alias matching: ATF2, CREB5, CREB3, CREB3L3, ATF1, CREB1, CREM, CREB3L2, CREB3L1, CREB3L4, YY1AP1, EZH2
